D-Glucose (cpd26821) in ModelSEED biochemistry

formula C6H12O6, charge 0, mass 180.0; SMILES O=C[C@H](O)[C@@H](O)[C@H](O)[C@H](O)CO; InChIKey GZCGUPFRVQAUEE-SLPGGIOYSA-N

Synonyms: (2R,3S,4R,5R)-2,3,4,5,6-pentahydroxyhexanal; aldehydo-D-glucose; D(+)-Glucose; D-GLUCOSE IN LINEAR FORM; D-gluco-hexose; WURCS=2.0/1,1,0/[o2122h]/1/; aldehydo-D-gluco-hexose; linear D-glucose

MetaCyc CPD-15374, D-Glucose; ChEBI 42758

Formed in:
- H2O + Brachiose <=> alpha-D-Glucose + D-Glucose (rxn17891, EC 3.2.1.10)
- H2O + Glc3Man9GlcNAc2 <=> Glc2Man9GlcNAc2 + D-Glucose (rxn17896, EC 3.2.1.106)
- H2O + Glucose-1-phosphate <=> Phosphate + D-Glucose (rxn19811, EC 3.1.3.10)
- aloenin => hexaketide pyrone + D-Glucose (rxn21084)
- H2O + Starch <=> Maltose + D-Glucose + Maltodextrins (rxn22515, EC 3.2.1.-)
- Phosphate + Nigerose <=> beta-D-Glucose 1-phosphate + D-Glucose (rxn23275, EC 2.4.1.279)
- Phosphate + 4-O-beta-D-Mannopyranosyl-D-glucopyranose <=> D-Mannose1-phosphate + D-Glucose (rxn23285, EC 2.4.1.281)
- H2O + dalcochinin glucoside <=> 12-dihydroamorphigenin + D-Glucose (rxn25406, EC 3.2.1.-)
- beta-D-Glucose <=> D-Glucose (rxn28742)
- D-Glucose [outside] <=> D-Glucose [inside] (rxn29881)
- H+ [outside] + D-Glucose [outside] <=> H+ [inside] + D-Glucose [inside] (rxn29887)
- Na+ [outside] + D-Glucose [outside] <=> Na+ [inside] + D-Glucose [inside] (rxn58789)
- H2O + D-glucose-6-phosphate <=> Phosphate + D-Glucose (rxn59783)
Consumed in:
- 2-acetonyl-7-hydroxy-5-methylchromone + D-Glucose <=> H2O + Aloesin (rxn21087)
- Acceptor + D-Glucose <=> Gluconolactone + Donor-H2 (rxn21645, EC 1.1.99.35)
- D-Glucose => Amylotriose (rxn22859, EC 2.4.1.25)
- ADPglucose + D-Glucose <=> ADP + H+ + TRHL (rxn25697, EC 2.4.1.245)
- D-Glucose + UDP-GLUCOSE <=> UDP + H+ + TRHL (rxn25702)
- ATP + D-Glucose <=> ADP + H+ + D-Hexose 6-phosphate (rxn38881, EC 2.7.1.1)
- H+ [inside] + D-Glucose [outside] + PTSH-PHOSPHORYLATED [inside] <=> Aldohexose 6-phosphate [inside] + Protein-Histidines [inside] (rxn41355)
- D-Glucose <=> D-Glucose (rxn42277)
- H+ [inside] + D-Glucose [outside] + PTSH-PHOSPHORYLATED [inside] <=> D-glucose-6-phosphate [inside] + Protein-Histidines [inside] (rxn48190)
- D-Glucose + L-lysyl-[protein] <=> H2O + N(6)-(D-fructosyl)-L-lysyl-[protein] (rxn49003)
- D-Glucose + Primary-Amines <=> H2O + an N-(1-deoxy-D-fructos-1-yl)amine (rxn57164)
- L-Alanine + D-Glucose <=> H2O + N-(1-deoxy-D-fructos-1-yl)-L-alanine (rxn57333)
- L-Valine + D-Glucose <=> H2O + N-(1-deoxy-D-fructos-1-yl)-L-valine (rxn57834)
- L-Lysine + D-Glucose <=> H2O + fructoselysine (rxn58910)
- Glycine + D-Glucose <=> H2O + fructoseglycine (rxn59512)
- L-Glutamine + D-Glucose <=> H2O + N-(1-deoxy-D-fructos-1-yl)-L-glutamine (rxn59822)
- L-Lysine + D-Glucose <=> H2O + N1-(1-deoxy-D-fructos-1-yl)-L-lysine (rxn60278)
- L-Leucine + D-Glucose <=> H2O + N-(1-deoxy-D-fructos-1-yl)-L-leucine (rxn60437)